Left side:
- L-homoserine [L-homoserine zwitterion] (outside): CHEBI:57476; formula C4H9NO3, charge 0; SMILES [NH3+][C@@H](CCO)C(=O)[O-]
- H(+) [hydron] (outside): CHEBI:15378; formula H, charge 1; SMILES [H+]
Right side:
- L-homoserine [L-homoserine zwitterion] (inside): CHEBI:57476; formula C4H9NO3, charge 0; SMILES [NH3+][C@@H](CCO)C(=O)[O-]
- H(+) [hydron] (inside): CHEBI:15378; formula H, charge 1; SMILES [H+]
Status: approved, transport across a membrane, chemically balanced.

Literature: PMID:8567681

These participants make up RHEA:87799: L-homoserine(out) + H(+)(out) = L-homoserine(in) + H(+)(in)
